Organisms with evidence: Saccharomyces cerevisiae, Bacillus subtilis subsp. subtilis str. 168, Escherichia coli str. K-12 substr. MG1655, Arabidopsis thaliana
Source: MetaCyc

Reaction steps:
1. H2O + thiamine => H+ + 5-(2-hydroxyethyl)-4-methylthiazole + 4-amino-2-methyl-5-pyrimidinemethanol (EC 3.5.99.2)
   enzyme: thiaminase II [Saccharomyces cerevisiae], encoded by THI20 (YOL055C); inhibited by 4-amino-2-methyl-5-pyrimidinemethanol
   enzyme: thiamin amidohydrolase [Bacillus subtilis], encoded by tenA (BSU11650)
2. ATP + 5-(2-hydroxyethyl)-4-methylthiazole => H+ + ADP + 4-methyl-5-(2-phosphooxyethyl)thiazole (EC 2.7.1.50)
   enzyme: hydroxyethylthiazole kinase [Saccharomyces cerevisiae], encoded by THI6 (YPL214C); inhibited by 2-amino-4-methyl-5-hydroxyethylthiazole (competitive), p-chloromercuribenzoate
   enzyme: hydroxyethylthiazole kinase [Bacillus subtilis], encoded by thiM (BSU38300); cofactors: Mg2+
   enzyme: hydroxyethylthiazole kinase [Escherichia coli], encoded by thiM (b2104); cofactors: Mg2+, Co2+; located in cytosol
3. 4-methyl-5-(2-phosphooxyethyl)thiazole + 4-amino-2-methyl-5-(diphosphooxymethyl)pyrimidine + H+ => thiamine phosphate + diphosphate (EC 2.5.1.3)
   enzyme: thiamine phosphate synthase [Escherichia coli], encoded by thiE (b3993); cofactors: Mg2+; inhibited by ATP, Nω-phosphocreatine, ADP, diphosphate, phosphoenolpyruvate, acetyl phosphate, CTP, UTP, GTP; located in cytosol
   enzyme: thiamine monophosphate pyrophosphorylase [Arabidopsis thaliana], encoded by TH1 (At1g22940)
   enzyme: TMP diphosphorylase [Saccharomyces cerevisiae], encoded by THI6 (YPL214C); inhibited by p-chloromercuribenzoate
   enzyme: thiamine-phosphate diphosphorylase [Bacillus subtilis], encoded by thiE (BSU38290)
4. thiamine phosphate + H2O => thiamine + phosphate (EC 3.1.3.100)
   enzyme: thiamine phosphate phosphatase [Arabidopsis thaliana], encoded by TH2 (At5g32470); located in cytosol
   enzyme: thiamin phosphate phosphatase [Arabidopsis thaliana], encoded by AT4G29530 (At4g29530)
   enzyme: thiamine monophosphate phosphatase, gene not recorded
   enzyme: acid phosphatase, encoded by rsgA
5. thiamine + ATP => H+ + thiamine diphosphate + AMP (EC 2.7.6.2)
   enzyme: thiamine pyrophosphokinase, gene not recorded
   enzyme: thiamine pyrophosphokinase [Saccharomyces cerevisiae], encoded by THI80 (YOR143C)
   enzyme: thiamine pyrophosphokinase [Bacillus subtilis], encoded by thiN (BSU15800)
   enzyme: thiamine pyrophosphokinase [Arabidopsis thaliana], encoded by TPK2 (At2g44750), TPK1 (At1g02880)
   enzyme: thiamine diphosphokinase, encoded by thiN
6. ATP + 4-amino-2-methyl-5-pyrimidinemethanol => H+ + ADP + 4-amino-2-methyl-5-(phosphooxymethyl)pyrimidine (EC 2.7.1.49)
   enzyme: HMP kinase [Saccharomyces cerevisiae], encoded by THI20 (YOL055C)
   enzyme: hydroxymethylpyrimidine kinase [Bacillus subtilis], encoded by thiD (BSU11710)
   enzyme: hydroxymethylpyrimidine kinase [Escherichia coli], encoded by pdxK (b2418); inhibited by 4-amino-2-methyl-5-pyrimidinemethanol (competitive), pyridoxine (competitive); located in cytosol
   enzyme: hydroxymethylpyrimidine (HMP) kinase [Saccharomyces cerevisiae], encoded by THI21 (YPL258C)
   enzyme: hydroxymethylpyrimidine kinase [Escherichia coli], encoded by thiD (b2103); inhibited by pyridoxine (competitive); located in cytosol
   enzyme: 4-amino-2-methyl-5-hydroxymethylpyrimidine kinase [Arabidopsis thaliana], encoded by TH1 (At1g22940)
   follows step 1
7. 4-amino-2-methyl-5-(phosphooxymethyl)pyrimidine + ATP => 4-amino-2-methyl-5-(diphosphooxymethyl)pyrimidine + ADP (EC 2.7.4.7)
   enzyme: HMP-P kinase [Saccharomyces cerevisiae], encoded by THI20 (YOL055C)
   enzyme: phosphomethylpyrimidine kinase [Escherichia coli], encoded by thiD (b2103); located in cytosol
   enzyme: hydroxymethylpyrimidine phosphate (HMP-P) kinase [Saccharomyces cerevisiae], encoded by THI21 (YPL258C)
   enzyme: 4-amino-2-methyl-5-hydroxymethylpyrimidine phosphate kinase [Arabidopsis thaliana], encoded by TH1 (At1g22940)
   enzyme: 4-amino-2-methyl-5-phosphomethylpyrimidine kinase [Bacillus subtilis], encoded by thiD (BSU11710)

Genes (16): THI20, tenA, THI6, thiM, thiE, TH1, TH2, AT4G29530, rsgA, THI80, thiN, TPK2, TPK1, thiD, pdxK, THI21

The pathway described above is: thiamine diphosphate salvage IV (yeast)

Identifier: PWY-7356
Synonyms: thiamin salvage IV (yeast)
Pathway class: Thiamine Diphosphate Salvage
Expected taxonomic range: Bacteria; Fungi
Key reactions: thiaminase II
